Heme A biosynthesis in Staphylococcus aureus (strain MSSA476)

Class: Porphyrin-containing compound metabolism

Sub-pathway: heme A from heme O
Step 1 of 1: Heme A synthase, gene ctaA (SAS1050), UniProt Q6GA99, EC 1.17.99.9
  Fe(II)-heme o + 2 A + H2O => Fe(II)-heme a + 2 AH2 [RHEA:63388]
  Cofactors: heme b
  Location: Cell membrane; Multi-pass membrane protein
  Evidence for the pathway: by sequence model
